Schematics of the metabolic pathway of dauer larvae in the presence of external ethanol
Periodic ethanol supply as a path toward unlimited lifespan of Caenorhabditis elegans dauer larvae. Xingyu Zhang, et al. Front Aging. 2023;4(NA):1031161. PMC10507685, F1

Schematics of the metabolic pathway of dauer larvae in the presence of external ethanol. In dependence on SODH-1 and ALH-1 enzymes, external ethanol is broken up and activated to Acetyl-COA (part of the pathway shown in orange) which is the key element of the original unperturbed metabolic pathway. Importantly, the arrows now pointing from Acetyl-CoA to fatty acids show the possibility of lipid storage accumulation in the presence of ethanol.
